Phloretin protection against pathogen-induced mucin 5AC, oligomeric mucus/gel-forming (MUC5AC)
Phloretin, an apple polyphenol, inhibits pathogen-induced mucin overproduction. Rahel L. Birru, et al. Mol Nutr Food Res. ;65(2):e2000658-e2000658. PMC8163070, F6

NTHi infection induces reactive oxygen species (ROS) by toll-like receptor 4 (TLR4)-NADPH oxidase 4 (NOX4) signaling (inhibited by phloretin, TAK-242, DPI, and PG), resulting in the phosphorylation of epidermal growth factor receptor (EGFR) tyrosine residues (inhibited by phloretin and AG-1478). This results in the downstream phosphorylation of the mitogen-activated protein kinase (MAPK) members MAPK3/1 (inhibited by phloretin and FR180204) and MAPK8 (inhibited by phloretin and SP600125), which leads to induction of MUC5AC expression. Stimulation of this pathway induces matrix metalloproteinase (MMP) and EGFR ligand production, resulting in the continued activation of the EGFR-MAPK cascade and MUC5AC production, which phloretin inhibits.

Candidate Homo sapiens genes, from OCR of the figure and alias matching: TLR4, NOX4, EGFR, MAPK3, MAPK1, MAPK8, MUC5AC
Candidate Mus musculus genes, from OCR of the figure and alias matching: Tlr4, Nox4, Egfr, Mapk3, Mapk1, Mapk8, Muc5ac
